Schematic model of signaling pathway controlling lateral root development under S-deficient conditions
CLE-CLAVATA1 Signaling Pathway Modulates Lateral Root Development under Sulfur Deficiency. Wei Dong, et al. Plants (Basel). 2019 Apr;8(4):103. PMC6524044, F6

Schematic model of signaling pathway controlling lateral root development under S-deficient conditions. S availability affects the activity of the signaling module composed of CLAVATA3 (CLV3)/EMBRYO SURROUNDING REGION (CLE) peptides and CLAVATA1 (CLV1) leucine-rich repeat receptor kinase in roots. The model proposes three potential pathways involved in regulation of LR development under S-deficient conditions. Regulatory components expressed downstream of CLV1 become active under S deficiency and inhibit LR development (a). CLE2 and CLE3 can be repressed under S deficiency directly or partially through the CLV1-mediated feedback mechanism (at least for CLE3) to reduce the input of CLE signals (b,c).
